microRNA: hsa-miR-4441
Species: Homo sapiens
Database: miRTarBase
Content: experimentally tested microRNA to target interactions; genes are those of the organism named

Weak evidence from HITS-CLIP, PMID 19536157 (8):
CHRNE, FADS3, DMRT2, VCAM1, SV2B, FNBP4, ASCL2, TSPAN11

Weak evidence from HITS-CLIP, PMID 22927820 (1):
PKD1

Weak evidence from HITS-CLIP, PMID 23313552 (11):
- CAPZB (capping actin protein of muscle Z-line subunit beta)
- ARL6IP1 (ARL6 interacting reticulophagy regulator 1)
- GDPD5 (glycerophosphodiester phosphodiesterase domain containing 5)
- NUP35 (nucleoporin 35)
- MLLT1 (MLLT1 super elongation complex subunit)
- ANGEL1 (angel homolog 1)
- SERBP1 (SERPINE1 mRNA binding protein 1)
- CERK (ceramide kinase)
- BRIX1 (biogenesis of ribosomes BRX1)
- MIDN (midnolin)
- NIF3L1 (NGG1 interacting factor 3 like 1)

Weak evidence from HITS-CLIP, PMID 23706177 (1):
- CIITA (class II major histocompatibility complex transactivator)

Weak evidence from HITS-CLIP, PMID 23824327 (8):
CCDC85C, CYLD, ETFDH, GUF1, IPCEF1, PTDSS2, RASSF4, SLC30A3

Weak evidence from HITS-CLIP, PMID 24906430 (1):
- ERBB2 (erb-b2 receptor tyrosine kinase 2)

Weak evidence from HITS-CLIP, PMID 28735896 (1):
- KCNK5 (potassium two pore domain channel subfamily K member 5)

Weak evidence from PAR-CLIP, PMID 20371350 (6):
MYO1C, ARHGDIA, CACNA1C, TMEM184A, THRA, LY6H

Weak evidence from PAR-CLIP, PMID 21572407 (4):
- CAMSAP2 (calmodulin regulated spectrin associated protein family member 2)
- TXLNG (taxilin gamma)
- DUSP28 (dual specificity phosphatase 28)
- RNF146 (ring finger protein 146)

Weak evidence from PAR-CLIP, PMID 22012620 (6):
FANCC, TSLP, MED28, GABRA5, SULT1B1, RPL28

Weak evidence from PAR-CLIP, PMID 22100165 (4):
ABI2, CCND3, PLXNA2, SEMA5A

Weak evidence from PAR-CLIP, PMID 22291592 (2):
LTBP2 SLC2A13

Weak evidence from PAR-CLIP, PMID 23446348 (3):
ANKRD23, BCL2L13, HOXA11

Weak evidence from PAR-CLIP, PMID 23592263 (88):
- ACVR1B (activin A receptor type 1B)
- AEN (apoptosis enhancing nuclease)
- AKAP11 (A-kinase anchoring protein 11)
- AMD1 (adenosylmethionine decarboxylase 1)
- AMER1 (APC membrane recruitment protein 1)
- ASXL1 (ASXL transcriptional regulator 1)
- ATP2A3 (ATPase sarcoplasmic/endoplasmic reticulum Ca2+ transporting 3)
- ATXN7L3 (ataxin 7 like 3)
- ATXN7L3B (ataxin 7 like 3B)
- BTG2 (BTG anti-proliferation factor 2)
- CACNB1 (calcium voltage-gated channel auxiliary subunit beta 1)
- CAPN15 (calpain 15)
- CCL11 (C-C motif chemokine ligand 11)
- CCL22 (C-C motif chemokine ligand 22)
- CDK2 (cyclin dependent kinase 2)
- CES2 (carboxylesterase 2)
- CLASP1 (cytoplasmic linker associated protein 1)
- COMMD5 (COMM domain containing 5)
- CYP4A11 (cytochrome P450 family 4 subfamily A member 11)
- CYP4A22 (cytochrome P450 family 4 subfamily A member 22)
- DDN (dendrin)
- DPM2 (dolichyl-phosphate mannosyltransferase subunit 2, regulatory)
- DTHD1 (death domain containing 1)
- DUSP9 (dual specificity phosphatase 9)
- EEF1A1 (eukaryotic translation elongation factor 1 alpha 1)
- EIF5AL1 (eukaryotic translation initiation factor 5A like 1)
- ENTPD7 (ectonucleoside triphosphate diphosphohydrolase 7)
- EPHA2 (EPH receptor A2)
- ERC1 (ELKS/RAB6-interacting/CAST family member 1)
- FKBP5 (FKBP prolyl isomerase 5)
- GLG1 (golgi glycoprotein 1)
- GRK2 (G protein-coupled receptor kinase 2)
- KCTD15 (potassium channel tetramerization domain containing 15)
- KHSRP (KH-type splicing regulatory protein)
- KIFC2 (kinesin family member C2)
- KLHL12 (kelch like family member 12)
- KRT80 (keratin 80)
- MARCKSL1 (MARCKS like 1)
- MICOS10-NBL1 (MICOS10-NBL1 readthrough)
- MIDEAS (mitotic deacetylase associated SANT domain protein)
- MINK1 (misshapen like kinase 1)
- MTHFSD (methenyltetrahydrofolate synthetase domain containing)
- MXRA7 (matrix remodeling associated 7)
- NACC1 (nucleus accumbens associated 1)
- NBL1 (NBL1, DAN family BMP antagonist)
- NGFR (nerve growth factor receptor)
- NPTXR (neuronal pentraxin receptor)
- NUFIP2 (nuclear FMR1 interacting protein 2)
- OGT (O-linked N-acetylglucosamine (GlcNAc) transferase)
- PAX2 (paired box 2)
- PCSK2 (proprotein convertase subtilisin/kexin type 2)
- PCSK4 (proprotein convertase subtilisin/kexin type 4)
- PDPR (pyruvate dehydrogenase phosphatase regulatory subunit)
- PHB2 (prohibitin 2)
- PIP4K2A (phosphatidylinositol-5-phosphate 4-kinase type 2 alpha)
- POLR2J3 (RNA polymerase II subunit J3)
- QRSL1 (glutaminyl-tRNA amidotransferase subunit QRSL1)
- RAPGEF1 (Rap guanine nucleotide exchange factor 1)
- RPL36 (ribosomal protein L36)
- SAA1 (serum amyloid A1)
- SCO1 (synthesis of cytochrome C oxidase 1)
- SH3RF1 (SH3 domain containing ring finger 1)
- SLC29A1 (solute carrier family 29 member 1 (Augustine blood group))
- SLC29A2 (solute carrier family 29 member 2)
- SLC30A7 (solute carrier family 30 member 7)
- SNAP23 (synaptosome associated protein 23)
- SND1 (staphylococcal nuclease and tudor domain containing 1)
- SOX11 (SRY-box transcription factor 11)
- SPATA2 (spermatogenesis associated 2)
- ST7L (suppression of tumorigenicity 7 like)
- STAT3 (signal transducer and activator of transcription 3)
- SYT7 (synaptotagmin 7)
- TBC1D25 (TBC1 domain family member 25)
- TFDP1 (transcription factor Dp-1)
- THBS1 (thrombospondin 1)
- TJP3 (tight junction protein 3)
- TMPRSS5 (transmembrane serine protease 5)
- TOB2 (transducer of ERBB2, 2)
- TTF2 (transcription termination factor 2)
- UBALD1 (UBA like domain containing 1)
- UPK3BL1 (uroplakin 3B like 1)
- VCL (vinculin)
- VPS39 (VPS39 subunit of HOPS complex)
- ZC3HAV1L (ZC3HAV1 like)
- ZFHX3 (zinc finger homeobox 3)
- ZNF134 (zinc finger protein 134)
- ZNF3 (zinc finger protein 3)
- ZNF444 (zinc finger protein 444)

Weak evidence from PAR-CLIP, PMID 24398324 (1):
- ZFP36L1 (ZFP36 like 1 zinc finger CCCH-type)

Weak evidence from PAR-CLIP, PMID 26701625 (63):
- PGAM1 (phosphoglycerate mutase 1)
- PGAM5 (PGAM family member 5, mitochondrial serine/threonine protein phosphatase)
- MEF2D (myocyte enhancer factor 2D)
- MSX1 (msh homeobox 1)
- MCL1 (MCL1 apoptosis regulator, BCL2 family member)
- ZNF496 (zinc finger protein 496)
- TM9SF4 (transmembrane 9 superfamily member 4)
- PTPN6 (protein tyrosine phosphatase non-receptor type 6)
- RALY (RALY heterogeneous nuclear ribonucleoprotein)
- NFIC (nuclear factor I C)
- IP6K1 (inositol hexakisphosphate kinase 1)
- BBS5 (Bardet-Biedl syndrome 5)
- AGO2 (argonaute RISC catalytic component 2)
- FIBCD1 (fibrinogen C domain containing 1)
- CBX6 (chromobox 6)
- SLC7A5 (solute carrier family 7 member 5)
- DDA1 (DET1 and DDB1 associated 1)
- HOXB6 (homeobox B6)
- SNX11 (sorting nexin 11)
- MAP2K7 (mitogen-activated protein kinase kinase 7)
- BZW1 (basic leucine zipper and W2 domains 1)
- LMNB2 (lamin B2)
- GTF2F1 (general transcription factor IIF subunit 1)
- PRSS8 (serine protease 8)
- ELL (elongation factor for RNA polymerase II)
- SFT2D2 (SFT2 domain containing 2)
- CASTOR2 (cytosolic arginine sensor for mTORC1 subunit 2)
- ZNF471 (zinc finger protein 471)
- CALM3 (calmodulin 3)
- GNA12 (G protein subunit alpha 12)
- SELENON (selenoprotein N)
- GIPC1 (GIPC PDZ domain containing family member 1)
- CDR2L (cerebellar degeneration related protein 2 like)
- MDFI (MyoD family inhibitor)
- NIPA2 (NIPA magnesium transporter 2)
- CDC37 (cell division cycle 37, HSP90 cochaperone)
- RETREG2 (reticulophagy regulator family member 2)
- AGAP1 (ArfGAP with GTPase domain, ankyrin repeat and PH domain 1)
- ECE1 (endothelin converting enzyme 1)
- RNH1 (ribonuclease/angiogenin inhibitor 1)
- TPD52L2 (TPD52 like 2)
- INAFM1 (InaF motif containing 1)
- CLUH (CLUH binding protein of NUMT mRNA)
- TRIM28 (tripartite motif containing 28)
- LRRC59 (leucine rich repeat containing 59)
- SBNO1 (strawberry notch homolog 1)
- CHCHD10 (coiled-coil-helix-coiled-coil-helix domain containing 10)
- SLC25A23 (solute carrier family 25 member 23)
- PGAM4 (phosphoglycerate mutase family member 4)
- MAP2K3 (mitogen-activated protein kinase kinase 3)
- ZNF516 (zinc finger protein 516)
- NACC2 (NACC family member 2)
- CFL1 (cofilin 1)
- HMGA1 (high mobility group AT-hook 1)
- HGS (hepatocyte growth factor-regulated tyrosine kinase substrate)
- SCML2 (Scm polycomb group protein like 2)
- CD44 (CD44 molecule (IN blood group))
- SLC6A17 (solute carrier family 6 member 17)
- PHF21A (PHD finger protein 21A)
- PTGES2 (prostaglandin E synthase 2)
- KANK2 (KN motif and ankyrin repeat domains 2)
- SPRYD3 (SPRY domain containing 3)
- FKBP8 (FKBP prolyl isomerase 8)

Weak evidence from PAR-CLIP, PMID 27292025 (11):
ISY1, NBPF11, AKR7A2, PPIL6, RAB11B, MED7, MNT, HMGN2, MRRF, SOAT1, ADGRL1
